Involvement of the ERK/HIF-1A/EMT Pathway in XCL1-Induced Migration of MDA-MB-231 and SK-BR-3 Breast Cancer Cells
Involvement of the ERK/HIF-1α/EMT Pathway in XCL1-Induced Migration of MDA-MB-231 and SK-BR-3 Breast Cancer Cells. Ha Thi Thu Do, et al. Int J Mol Sci. 2021 Jan;22(1):89. PMC7796296, Figure 9

Signaling pathways involved in pro-migratory effects induced by the XCL1–XCR1 axis in MDA-MB-231 and SK-BR-3 breast cancer cells: the interaction of XCL1 with its specific receptor XCR1 enhances phosphorylation of ERK1/2, which increases HIF-1α expression. HIF-1α accumulation promotes EMT by reducing E-cadherin, by enhancing N-cadherin and vimentin, and by increasing β-catenin nuclear translocation. Activation of the ERK/HIF-1α/EMT pathway is involved in the XCL1-induced promotion of MDA-MB-231 and SK-BR-3 cell migration. XCL1, X-C motif chemokine ligand 1; XCR1, X-C motif chemokine receptor 1; ERK, extracellular signal-regulated kinase; P, phosphorylation; HIF-1α, hypoxia-inducible factor-1α; and EMT, epithelial–mesenchymal transition.

Candidate Homo sapiens genes, from OCR of the figure and alias matching: XCL1, XCR1, CDH1, CDH2, CTNNB1
